Ortholog: digalactosyldiacylglycerol synthase
KEGG ortholog K09480
Symbol: DGD
EC: 2.4.1.241

[Reactions catalysed]
* 1,2-Diacyl-3-beta-D-galactosyl-sn-glycerol + UDP-alpha-D-galactose <=> Digalactosyl-diacylglycerol + UDP (R04469)

[Pathways]
* Glycerolipid metabolism (map00561)
* Metabolic pathways (map01100)

[Functional classification]
* KEGG Orthology (KO) > Brite Hierarchies > Protein families: metabolism > Glycosyltransferases
* Enzymes > 2. Transferases > 2.4  Glycosyltransferases > 2.4.1  Hexosyltransferases > 2.4.1.241  digalactosyldiacylglycerol synthase
* Glycosyltransferases > Glycan extension > Glycolipid
* Glycosyltransferase reactions [br08203.html] > Galactosyltransferase reactions

[Genes in model organisms]
* Arabidopsis thaliana (thale cress): DGD1, DGD2
* Oryza sativa japonica (Japanese rice): 4329584, 4332054, 4332372, 4335812, 4349835

[Cross-references]
* GO: 0035250
* CAZy: GT4

[References]
* Kelly AA et al. Disruption of the two digalactosyldiacylglycerol synthase genes DGD1 and DGD2 in Arabidopsis reveals the existence of an additional enzyme of galactolipid synthesis. Plant Cell 15:2694-706 (2003) doi:10.1105/tpc.016675
